Ortholog: H+/Na+-translocating ferredoxin:NAD+ oxidoreductase subunit E
KEGG ortholog K03613
Symbol: rnfE

[Functional classification]
KEGG Orthology (KO) > Not Included in Pathway or Brite > Unclassified: metabolism > Energy metabolism

[Genes in model organisms]
Escherichia coli K-12 MG1655: rsxE
Pseudomonas aeruginosa PAO1: PA3494

[Cross-references]
COG: COG1347
TC: 3.D.6.1

[References]
Biegel E et al. Genetic, immunological and biochemical evidence for a Rnf complex in the acetogen Acetobacterium woodii. Environ Microbiol 11:1438-43 (2009) doi:10.1111/j.1462-2920.2009.01871.x
